EC 3.6.3.38: capsular-polysaccharide-transporting ATPase (BRENDA)
Reaction: ATP + H2O + capsular polysaccharide/in = ADP + phosphate + capsular polysaccharide/out
Class: Hydrolases > Acting on acid anhydrides > Acting on acid anhydrides to catalyse transmembrane movement of substances
Synonyms: Capsular-polysaccharide-transporting ATPase, kpsT, TogMNAB